N-Acylneuraminate 9-phosphate (cpd00883) in ModelSEED biochemistry

formula C10H14NO12PR, charge -3, mass 373.0; SMILES *C(=O)N[C@H]1[C@H]([C@H](O)[C@H](O)COP(=O)([O-])[O-])OC(O)(C(=O)[O-])C[C@@H]1O

Synonyms: N-acylneuraminate 9-phosphate trianion; N-acylneuraminic acid 9-phosphate dianion; an N-acylneuraminate 9-phosphate

KEGG C01200; ChEBI 57537

Formed in:
- H2O + Phosphoenolpyruvate + an N-acyl-D-mannosamine 6-phosphate <=> Phosphate + N-Acylneuraminate 9-phosphate (rxn48833)
Consumed in:
- H2O + N-Acylneuraminate 9-phosphate <=> Phosphate + N-Acylneuraminate (rxn01890, EC 3.1.3.29)
- Phosphate + N-Acylneuraminate 9-phosphate <=> H2O + Phosphoenolpyruvate + N-Acyl-D-mannosamine 6-phosphate (rxn06239, EC 2.5.1.57)